Organism: Mus musculus
Source: MouseCyc (gene list; steps from MetaCyc)

Reaction steps:
1. a CDP-diacylglycerol + sn-glycerol 3-phosphate => CMP + a phosphatidylglycerophosphate + H+ (EC 2.7.8.5)
2. a phosphatidylglycerophosphate + H2O => a phosphatidylglycerol + phosphate (EC 3.1.3.27)
3. a CDP-diacylglycerol + a phosphatidylglycerol => a cardiolipin + CMP + H+ (EC 2.7.8.41)

Genes (1): Pgs1

The pathway described above is: cardiolipin biosynthesis II

Identifier: PWY-5269
Pathway class: Cardiolipin Biosynthesis
Part of: superpathway of cardiolipin biosynthesis (bacteria)
Linked pathways: a CDP-diacylglycerol -> CDP-diacylglycerol biosynthesis I
Expected taxonomic range: Eukaryota
References: PMID 12609031, 12232283, 11741606, 15811335

Summary (from the reference record of this pathway):
a cardiolipin is an anionic membrane phospholipid. Along with phosphatidylglycerol, the anionic lipids are important for the biogenesis and function of membranes. Cardiolipin is present in the plasma membrane of bacteria and in the mitochondrial membrane in eukaryotes.

A main difference exists between bacterial and eukaryotic cardiolipin biosynthesis; In bacteria cardiolipin is formed by the condensation of two molecules of an L-1-phosphatidyl-glycerol, while in eukaryotes it is formed from one molecule of a CDP-diacylglycerol and one molecule of an L-1-phosphatidyl-glycerol.

In all eukaryotes, cardiolipin biosynthesis occurs in the inner mitochondrial membrane [PMID 15811335]. In mung bean mitochondria, the phosphatidylglycerolphosphate phosphatase activity is much higher than the phosphatidylglycerolphosphate synthase activity, resulting in a quick turn over of phosphatidylglycerolphosphate to phosphatidylglycerol [PMID 12232283]. In fact, phosphatidylglycerolphosphate is not detected in mitochondrial membranes of mung beans.

It is noteworthy that, in addition to being synthesized in mitochondria, phosphatidylglycerol may also be imported from the endoplasmic reticulum to serve as the cardiolipin precursor [PMID 12609031].

The reaction catalyzed by phosphatidylglycerolphosphate synthase is the rate-limiting step of cardiolipin biosynthesis.
